PCDHA12 (protocadherin alpha 12)
Signalling relations curated in SPIKE. Organism: Homo sapiens.

- Interacts with: CRK [PMID 17474147]